# KAT8
Type: protein
Organism: Homo sapiens
Identifier: Q9H7Z6
Protein name: Histone acetyltransferase KAT8

Curated causal relations that act on it:
KMT2A (Histone-lysine N-methyltransferase 2A) up-regulates KAT8 by binding.
  Evidence (PMID 15960975; Homo sapiens): Mll1 and mof can form a stable complex in vivo / given that an interaction of dmof with msl1 through its zinc finger is essential for correct targeting of mof to the male x chromosome

ATM (Serine-protein kinase ATM) up-regulates the activity of KAT8 by phosphorylation at Thr392 (LSQMTSItQNDIIST).
  Evidence (PMID 24953651; Homo sapiens): In this study we present evidence that MOF is phosphorylated at the threonine 392 residue (pT392-MOF) by ATM subsequent to IR induced DNA damage. Interestingly, ATM dependent-MOF phosphorylation increases MOF retention on DNA post-irradiation in S/G2-phase cells.